5beta-Androstane-3,17-dione (cpd02365) in ModelSEED biochemistry

formula C19H28O2, charge 0, mass 288.0; SMILES C[C@]12CCC(=O)C[C@H]1CC[C@@H]1[C@@H]2CC[C@]2(C)C(=O)CC[C@@H]12; InChIKey RAJWOBJTTGJROA-QJISAEMRSA-N

Synonyms: 5-beta-androstane-3,17-dione; Etiocholane-3,17-dione; Etiocholanedione

KEGG C03772; MetaCyc 5-BETA-ANDROSTANE-317-DIONE; ChEBI 16985

Formed in:
- NAD + Etiocholan-3alpha-ol-17-one <=> NADH + H+ + 5beta-Androstane-3,17-dione (rxn03000, EC 1.1.1.152, 1.1.1.50)
- NADP + Etiocholan-3alpha-ol-17-one <=> NADPH + H+ + 5beta-Androstane-3,17-dione (rxn03001, EC 1.1.1.50)
- NAD + 3-alpha-hydroxy-5-beta-androstane-17-one <=> NADH + H+ + 5beta-Androstane-3,17-dione (rxn16859, EC 1.1.1.152)
Consumed in:
- 5beta-Androstane-3,17-dione + A <=> Androstenedione + AH2 (rxn06054, EC 1.3.99.6)
- NADP + 5beta-Androstane-3,17-dione <=> NADPH + H+ + Androstenedione (rxn14099, EC 1.3.1.3)
- NADPH + H+ + 5beta-Androstane-3,17-dione <=> NADP + 3beta-hydroxy-5beta-androstane-17-one (rxn56650)